Events in order:
1. Molecular initiating event: Activation, estrogen receptor alpha [molecular level]
2. Key event: Increased Kisspeptin levels in anteroventral periventricular nucleus (AVPV) [cellular level]
3. Key event: Decreased, Gonadotropins [tissue level]
4. Key event: Decreased, Androgen and Progestin [cellular level]
5. Key event: Decreased, Maturation Inducing Steroid Surge by Granulosa cells [tissue level]
6. Key event: Impaired, Oocyte maturation and ovulation [tissue level]
7. Key event: Increased, Oocyte Atresia [tissue level]
8. Adverse outcome: Impaired, Reproduction [population level]

Causal links:
- Activation, estrogen receptor alpha leads to Increased Kisspeptin levels in anteroventral periventricular nucleus (AVPV) (adjacent, evidence high, quantitative understanding moderate)
- Increased Kisspeptin levels in anteroventral periventricular nucleus (AVPV) leads to Decreased, Gonadotropins (adjacent, evidence high, quantitative understanding moderate)
- Decreased, Gonadotropins leads to Decreased, Androgen and Progestin (adjacent)
- Decreased, Androgen and Progestin leads to Decreased, Maturation Inducing Steroid Surge by Granulosa cells (adjacent)
- Decreased, Maturation Inducing Steroid Surge by Granulosa cells leads to Impaired, Oocyte maturation and ovulation (adjacent)
- Impaired, Oocyte maturation and ovulation leads to Increased, Oocyte Atresia (adjacent)
- Increased, Oocyte Atresia leads to Impaired, Reproduction (adjacent)
- Activation, estrogen receptor alpha leads to Decreased, Gonadotropins (non-adjacent, evidence moderate, quantitative understanding moderate)
- Activation, estrogen receptor alpha leads to Impaired, Reproduction (non-adjacent, evidence high, quantitative understanding moderate)

Name: Estrogen Receptor Alpha Agonism leads to Impaired Reproduction
Adverse outcome pathway 445, AOP-Wiki. Short name: ERα Agonism leads to Impaired Reproduction

Abstract:
Estrogen Receptor Alpha(ERalpha) is a nuclear transcription factor that is activated by estrogens, a group of hormones involved in reproductive development. ERalpha is involved in the transcription and regulation of physiological processes involved in the endocrine system. Birth control pills contain estrogens which often end up in wastewater streams and allow for exogenous exposures to many fish. This AOP connects ERalpha agonism to decreased, cumulative fecundity as a result of impairment within the endocrine system. In particular, the activation of ERalpha in kisspeptin cells located within the hypothalamus causes increased kisspeptin signaling. This increased signaling causes an increase in gonadotropin-releasing hormone(GnRH). The increase of GnRH causes increased negative feedback response on the release of gonadotropins, resulting in a decrease in gonadotropin levels. The decreased gonadotropin levels lead to a decrease in androgen and progestin production by theca cells within the ovary. The decrease in androgen and progestin levels causes a decrease in maturation-inducing steroids by the granulosa cells within the ovary. A reduction in maturation-inducing steroids causes impairment in oocyte maturation and ovulation thereby resulting in an increase in oocyte atresia and a decrease in cumulative fecundity.